Inhibition of protein PMP22 enhances etoposide-induced cell apoptosis by p53 signaling pathway in Gastric Cancer
Inhibition of protein PMP22 enhances etoposide-induced cell apoptosis by p53 signaling pathway in Gastric Cancer. Jingjing Hou, et al. Int J Biol Sci. 2021;17(12):3145-3157. PMC8375224, F8

Proposed working model of PMP22 in the regulation of gastric cancer. PMP22 inhibits etoposide induced-cell apoptosis via p53 signaling pathway in gastric cancer.
